# ATPase family AAA domain-containing protein 5
KEGG ortholog K26118
Symbol: ATAD5

[Functional classification]
KEGG Orthology (KO) > Brite Hierarchies > Protein families: genetic information processing > DNA replication proteins
DNA replication proteins > Eukaryotic type > DNA Replication Elongation Factors > Other elongation factors

[Genes in model organisms]
Homo sapiens (human): ATAD5
Mus musculus (house mouse): Atad5
Drosophila melanogaster (fruit fly): elg1
Arabidopsis thaliana (thale cress): AT1G77620
Rattus norvegicus (rat): Atad5
Danio rerio (zebrafish): atad5a
Oryza sativa japonica (Japanese rice): 4332326

[Cross-references]
GO: 0061860

[References]
Ishii H et al. Frag1, a homolog of alternative replication factor C subunits, links replication stress surveillance with apoptosis. Proc Natl Acad Sci U S A 102:9655-60 (2005) doi:10.1073/pnas.0504222102
